1-phenyl-3-(2,4,6-trihydroxyphenyl)propane-1,3-dione (cpd31905) in ModelSEED biochemistry

formula C15H12O5, charge 0, mass 272.257; SMILES O=C(CC(=O)c1c(O)cc(O)cc1O)c1ccccc1; InChIKey WLHWYWTVMPZGJG-UHFFFAOYSA-N

Synonyms: 2,5,7-trihydroxyflavanone dibenzoylmethane tautomer

MetaCyc CPD-15078

Formed in:
- 2,5,7-trihydroxyflavanone <=> 1-phenyl-3-(2,4,6-trihydroxyphenyl)propane-1,3-dione (rxn45555)
Consumed in:
- UDP-glucose + 1-phenyl-3-(2,4,6-trihydroxyphenyl)propane-1,3-dione => UDP + H+ + 1-phenyl-3-(3-C-glucosyl-2,4,6-trihydroxyphenyl)propane-1,3-dione (rxn46452)